Regulon: ArgR regulon
Organism: Streptococcus mutans UA159
Source: RegPrecise 3
Regulator type: Transcription factor
Regulation mode: repressor, activator
Size: 8 genes in 5 operons
Method: comparative genomics reconstruction; positions are relative to the first gene's start codon
Biological process: Arginine biosynthesis; Arginine degradation
Effector: Arginine
Regulator family: ArgR
Regulator locus tag: SMU.2093, SMU.584, SMU.2097
Regulog: ArgR - Streptococcaceae

Regulated operons:
- argC-argJ-argB-argD. Sites: TATGAATAAATATACGAT at -55 (score 5.3); AGTGAATAAGTATGAAAG at -11 (score 4.2). Genes: argC (SMU.663): N-acetyl-gamma-glutamyl-phosphate reductase (EC 1.2.1.38); argJ (SMU.664): Glutamate N-acetyltransferase (EC 2.3.1.35) / N-acetylglutamate synthase (EC 2.3.1.1); argB (SMU.665): Acetylglutamate kinase (EC 2.7.2.8); argD (SMU.666): Acetylornithine aminotransferase (EC 2.6.1.11).
- argS. Site: AATGAATAAAATTTATTA at -109 (score 4). Genes: argS (SMU.2098): Arginyl-tRNA synthetase (EC 6.1.1.19).
- argF. Sites: TATGAATAAAAATGTAAA at -49 (score 4.8); AGAGTATAAAAATTCAAG at -28 (score 4.9). Genes: argF (SMU.563): Ornithine carbamoyltransferase (EC 2.1.3.3).
- argG. Sites: AATATATAAAAACAAATA at -110 (score 4.1); TTTGAATAATTATGCAAT at -71 (score 5.5); TTTGAATAATTATCAAAA at -38 (score 4.7). Genes: argG (SMU.334): Argininosuccinate synthase (EC 6.3.4.5).
- argR1. Site: AAAGTATAAAAATCAATT at -172 (score 4.6). Genes: argR1 (SMU.2093): Arginine metabolism transcriptional regulator ArgR, ArgR family.
